Pathway figure: Network analysis of proteins related to inflammation-driven pathology of ARPE-19 cells
Paper: A Comprehensive Proteomic and Phosphoproteomic Analysis of Retinal Pigment Epithelium Reveals Multiple Pathway Alterations in Response to the Inflammatory Stimuli. Juha Song, et al. Int J Mol Sci. 2020 May;21(9):3037. PMC7246457, Figure 5
Text mining of the figure suggests these Homo sapiens genes: PDHB, CAT, CTNNB1, LDHA, PRKAA2, BCL9L, MTHFR, MTAP, GLS, CBS, GCLM, GPX1, BCL9, LPCAT1, SMARCA4, SREBF1, PLCG1, POR, MAPK3, EGFR, CTH, FADD, CORO1A, AN, SP1, HMGA1, PRKCD, AGFG1, SOS1, OCLN, HSPB1, HSF1, RAF1, EIF2S1, PTPN2, PIK3R1, JAM3, FAS, MMP1, SRC

Caption: Network analysis of proteins related to inflammation-driven pathology of ARPE-19 cells. A total of 136 differentially expressed proteins and phosphoproteins involved in differentially regulated biological processes were grouped according to their function. Circle indicates DEP and diamond indicates DPP. Node colors represent an increase (red) and decrease (green) in LPS-treated ARPE-19 cells for 45 min (center) and 24 h (boundary) compared to untreated controls. The color bar represents the gradient of log2 protein ratios. The size of a node represents –log10(p-value). The edges represent PPIs obtained from the STRING database []. Pathways with red dotted lines indicate clusters upregulated by LPS and pathways with green dotted lines indicate clusters downregulated by LPS. All are indicated by gene symbol.
